Possible Homo sapiens genes, matched automatically to the figure's text: EGFR, ADAMTS9-AS2, APC, ZEB2-AS1, HAGLROS, NORAD, LINC01419, SNHG16, PVT1, KCNK15-AS1

Caption: A summary of regulation of lncRNAs in GC through different signaling pathways, including the PI3K/AKT, STAT3, mTOR, MAPK and Wnt/β-catenin signaling pathways. (1) LncRNA AK023391 and lncRNA ADAMTS9-AS2 participated in GC development by affecting PI3K/AKT signaling pathway. (2) LncRNA PVT1 , SNHG16 , and OLC8 participated in GC development by affecting STAT3 signaling pathway. (3) LncRNA LINC01419 , HAGLROS , NORAD participated in GC development by affecting mTOR signaling pathway. (4) LncRNA AOC4P , CARlo-5 , KCNK15-AS1 participated in GC development by affecting MAPK signaling pathway. (5) Some lncRNAs enhanced GC progression by activating other signaling pathways, including Wnt/β-catenin signaling pathways .
Paper: The Multifaceted Role of Long Non-Coding RNA in Gastric Cancer: Current Status and Future Perspectives. Yifan Li, et al. Int J Biol Sci. 2021;17(11):2737-2755. PMC8326121, F6
Pathway figure: Multifaceted Role of Long Non-Coding RNA in Gastric Cancer: Current Status and Future Perspectives
